Organism: Homo sapiens
Source: Phospho.ELM

Substrates and sites (68):
- RPS6KB2 (ribosomal protein S6 kinase B2): S473 PIRPPSGTKKSKRGRGRPGR; PMID 12529391
- GRK2 (G protein-coupled receptor kinase 2): S29 KSKATPAARASKKILLPEPSI; PMID 11042191
- ENSP00000248419: T399 GVQLLPFEPPTGKALSRKD; PMID 15100160
- ITGB4 (integrin subunit beta 4): S1356 FLMYSDDVLRSPSGSQRPSVS; S1360 SDDVLRSPSGSQRPSVSDDTG; S1364 LRSPSGSQRPSVSDDTGCGWK; PMID 15121854
- INSR (insulin receptor): S1062 TRVAVKTVNESASLRERIEFL; S1064 VAVKTVNESASLRERIEFLNE; T1375 NGGKKNGRILTLPRSNPS; PMID 7926007, 2110001
- PPP1R14D (protein phosphatase 1 regulatory inhibitor subunit 14D): T58 IPRSRRPSRLTVKYDRGQLQR; PMID 12974676
- GRIN2B (glutamate ionotropic receptor NMDA type subunit 2B): S1303 KNRNKLRRQHSYDTFVDLQKE; S1323 EEAALAPRSVSLKDKGRFMDG; PMID 11306676
- NHERF1 (NHERF family PDZ scaffold protein 1): S162 PRLCTMKKGPSGYGFNLHSDK; PMID 12881487
- KIT (KIT proto-oncogene, receptor tyrosine kinase): S741 VVPTKADKRRSVRIGSYIERD; S746 ADKRRSVRIGSYIERDVTPAI; S821 FGLARDIKNDSNYVVKGNARL; S959 PVVDHSVRINSVGSTASSSQP; PMID 7539802
- NCF1 (neutrophil cytosolic factor 1): S303 QIKRGAPPRRSSIRNAHSIHQ; S304 IKRGAPPRRSSIRNAHSIHQR; S315 IRNAHSIHQRSRKRLSQDAYR; S320 SIHQRSRKRLSQDAYRRNSVR; S328 RLSQDAYRRNSVRFLQQRRRQ; S348 QARPGPQSPGSPLEEERQTQR; S359 PLEEERQTQRSKPQPAVPPRP; S370 KPQPAVPPRPSADLILNRCSE; PMID 8626435, 7520867
- NCF4 (neutrophil cytosolic factor 4): T154 PQALRRLRPRTRKVKSVSPQG; S315 LMVRQARGLPSQKRLFPWKLH; PMID 9804763, 15035643
- GPM6A (glycoprotein M6A): T10 MEENMEEGQTQKGCFECCIK; PMID 12359212
- EIF6 (eukaryotic translation initiation factor 6): S235 NEAQPSTIATSMRDSLIDSLT; PMID 14654845
- VCL (vinculin): S1101 LVHNAQNLMQSVKETVREAEA; S1113 KETVREAEAASIKIRTDAGFT; PMID 11741957
- MARCKS (myristoylated alanine rich protein kinase C substrate): S159 ETPKKKKKRFSFKKSFKLSGF; S163 KKKKRFSFKKSFKLSGFSFKK; PMID 1650359
- PTPN6 (protein tyrosine phosphatase non-receptor type 6): S591 RSADKEKSKGSLKRK; PMID 15269224
- MARK2 (microtubule affinity regulating kinase 2): T596 NFPRGVSSRSTFHAGQLRQVR; PMID 15324659
- TFRC (transferrin receptor): S24 GGEPLSYTRFSLARQVDGDNS; PMID 3013873, 3119581
- GRIA1 (glutamate ionotropic receptor AMPA type subunit 1): S849 MKGFCLIPQQSINEAIRTSTL; PMID 18305116, 14973229
- HRH1 (histamine receptor H1): S396 YIKFTWKRLRSHSRQYVSGLH; S398 KFTWKRLRSHSRQYVSGLHMN; T478 YPLCNENFKKTFKRILHIRS; PMID 15107581, 10101032
- CD226 (CD226 molecule): S329 EDIYVNYPTFSRRPKTRV; PMID 9712030
- TRPC3 (transient receptor potential cation channel subfamily C member 3): S712 TLPPPFSLVPSPKSFVYFIMR; PMID 15533987, 16331690
- ANXA1 (annexin A1): S27 EEQEYVQTVKSSKGGPGSAVS; PMID 2457390
- EGFR (epidermal growth factor receptor): T678 MRRRHIVRKRTLRRLLQEREL; PMID 6090944, 1860884
- PTPN1 (protein tyrosine phosphatase non-receptor type 1): S378 TEVRSRVVGGSLRGAQAASPA; PMID 8491187
- BNC1 (basonuclin zinc finger protein 1): S541 ALPKKKSRKSSMPIKIEKEAV; PMID 9223293
- PRKD1 (protein kinase D1): S738 FGFARIIGEKSFRRSVVGTPA; S742 RIIGEKSFRRSVVGTPAYLAP; PMID 15383279, 11948398
- ADD1 (adducin 1): S716 GSDGSPGKSPSKKKKKFRTPS; S726 SKKKKKFRTPSFLKKSKKKSD; S5; PMID 9679146, 15611095
- PITPNA (phosphatidylinositol transfer protein alpha): S165 KAEEDPAKFKSIKTGRGPLGP; PMID 15322105
- TACSTD2 (tumor associated calcium signal transducer 2): S303 AVLVITNRRKSGKYKKVEIKE; PMID 7635574
- SPN (sialophorin): S351 TLTTFFGRRKSRQGSLAMEEL; PMID 2530225
- CFTR (CF transmembrane conductance regulator): S686 PVSWTETKKQSFKQTGEFGEK; PMID 1377674
- ANXA2 (annexin A2): S26 DHSTPPSAYGSVKAYTNFDAE; PMID 2946940
- PRKG1 (protein kinase cGMP-dependent 1): T59 VPSTHIGPRTTRAQGISAEPQ; PMID 12609995
- PRKCA (protein kinase C alpha): S657 NIDQSDFEGFSYVNPQFVHPI; PMID 8856079
- PSEN1 (presenilin 1): S346 FSEEWEAQRDSHLGPHRSTPE; PMID 14576165
- EP300 (EP300 lysine acetyltransferase): S89 KQLSELLRSGSSPNLNMGVGG; PMID 12590608
- FGF2 (fibroblast growth factor 2): S73 QLQAEERGVVSIKGVCANRYL; PMID 2541433
- THOC5 (THO complex subunit 5): S5 MSSESSKKRKPKVIR; S6 MSSESSKKRKPKVIRS; PMID 15221008
- CD44 (CD44 molecule (IN blood group)): S672 LILAVCIAVNSRRRCGQKKKL; PMID 12032545
- SNAP23 (synaptosome associated protein 23): S23 AHQITDESLESTRRILGLAIE; T24 HQITDESLESTRRILGLAIES; S161 EMEENLTQVGSILGNLKDMAL; PMID 12930825
- C5AR1 (complement C5a receptor 1): S314 GQGFQGRLRKSLPSLLRNVLT; S317 FQGRLRKSLPSLLRNVLTEES; S332 VLTEESVVRESKSFTRSTVDT; S334 TEESVVRESKSFTRSTVDTMA; S338 VVRESKSFTRSTVDTMAQKTQ; PMID 7642584
- BDKRB2 (bradykinin receptor B2): S373 MENSMGTLRTSISVERQIHKL; PMID 11517230
- PPP1R14A (protein phosphatase 1 regulatory inhibitor subunit 14A): T38 GGLQKRHARVTVKYDRRELQR; PMID 12604330, 15003508
- RGS7 (regulator of G protein signaling 7): S434 EHIYKLMKSDSYPRFIRSSAY; PMID 12077120
- ACO1 (aconitase 1): S138 IQVDFNRRADSLQKNQDLEFE; S711 LTPREFNSYGSRRGNDAVMAR; PMID 8262977, 15263083
- GNAZ (G protein subunit alpha z): S16 SSEEKEAARRSRRIDRHLRSE; S27 RRIDRHLRSESQRQRREIKLL; PMID 9166747, 10531372, 8429024
- PLAU (plasminogen activator, urokinase): S158 VHDCADGKKPSSPPEELKFQC; S323 CEITGFGKENSTDYLYPEQLK; PMID 9765311
- CD5 (CD5 molecule): T434 NQNMSFHRNHTATVRSHAENP; T436 NMSFHRNHTATVRSHAENPTA; PMID 11123317
- MYH9 (myosin heavy chain 9): S1916 TADAMNREVSSLKNKLRRGDL; PMID 1899200, 9545325
- AHR (aryl hydrocarbon receptor): S12 NSSSANITYASRKRRKPVQKT; S36 IPAEGIKSNPSKRHRDRLNTE; PMID 15063792
- DGKD (diacylglycerol kinase delta): S66 KEGMLTKQNNSFQRSKRRYFK; S70 LTKQNNSFQRSKRRYFKLRGR; PMID 15228384
- PLCG1 (phospholipase C gamma 1): S1248 QLFHGRAREGSFESRYQQPFE; PMID 1370476
- SH3BP2 (SH3 domain binding protein 2): S225 PAFSDMPRAHSFTSKGPGPLL; PMID 12501243
- TRPV6 (transient receptor potential cation channel subfamily V member 6): T702 SANWERLRQGTLRRDLRGIIN; PMID 11248124
- PLEK (pleckstrin): S113 IEGGQKFARKSTRRSIRLPET; S117 QKFARKSTRRSIRLPETIDLG; PMID 8615792
- GMFB (glia maturation factor beta): S72 PERQPRFIVYSYKYQHDDGRV; PMID 9030586
- SRF (serum response factor): T159 EFIDNKLRRYTTFSKRKTGIM; PMID 12809504
- PTGIR (prostaglandin I2 receptor): S328 DSQTPLSQLASGRRDPRAPSA; PMID 9722557
- PLD2 (phospholipase D2): S243 WSKRWLVVKDSFLLYMCLETG; T252 DSFLLYMCLETGAISFVQLFD; PMID 15979581
- ITGB2 (integrin subunit beta 2): S745 YRRFEKEKLKSQWNNDNPLFK; T758 NNDNPLFKSATTTVMNPKFAE; PMID 11700305
- ADD2 (adducin 2): S703 SPEGSPSKSPSKKKKKFRTPS; PMID 8810272
- CDKN1A (cyclin dependent kinase inhibitor 1A): T145 GDSQGRKRRQTSMTDFYHSKR; S146 DSQGRKRRQTSMTDFYHSKRR; PMID 15001356, 10753973
- PEBP1 (phosphatidylethanolamine binding protein 1): S153 GDHRGKFKVASFRKKYELRAP; PMID 14654844
- CYTH2 (cytohesin 2): S392 EMLAARKKRISVKKKQEQP; PMID 10531036
- CASR (calcium sensing receptor): T888 AHAFKVAARATLRRSNVSRKR; PMID 9694886, 12409307
- PTPN12 (protein tyrosine phosphatase non-receptor type 12): S39 ARDFMRLRRLSTKYRTEKIYP; S435 QIDKKLERNLSFEIKKVPLQE; PMID 7909431, 7520867
- KCNC4 (potassium voltage-gated channel subfamily C member 4): S8 MISSVCVSSYRGRKSGNK; S9 MISSVCVSSYRGRKSGNKP; S15 VCVSSYRGRKSGNKPPSKTCL; S21 RGRKSGNKPPSKTCLKEEMAK; PMID 9649584

Kinase or kinase group: PKC alpha
